Heme O biosynthesis in Pyrobaculum aerophilum (strain ATCC 51768 / DSM 7523 / JCM 9630 / CIP 104966 / NBRC 100827 / IM2)

Class: Porphyrin-containing compound metabolism

Sub-pathway: heme O from protoheme
Step 1 of 1: Protoheme IX farnesyltransferase 1, gene ctaB1 (PAE1333), UniProt Q8ZXD4, EC 2.5.1.141
  heme b + (2E,6E)-farnesyl diphosphate + H2O = Fe(II)-heme o + diphosphate [RHEA:28070]
  Location: Cell membrane; Multi-pass membrane protein
  Function: Converts heme B (protoheme IX) to heme O by substitution of the vinyl group on carbon 2 of heme B porphyrin ring with a hydroxyethyl farnesyl side group.
  Evidence for the pathway: by sequence model
Step 1 of 1: Protoheme IX farnesyltransferase 2, gene ctaB2 (PAE3597), UniProt Q8ZST3, EC 2.5.1.141
  heme b + (2E,6E)-farnesyl diphosphate + H2O = Fe(II)-heme o + diphosphate [RHEA:28070]
  Location: Cell membrane; Multi-pass membrane protein
  Evidence for the pathway: by sequence model
